Organism: Homo sapiens
Assembly: Heterotrimer

Components:
- the complex Complement C3b complex (CPX-973), 1 copy
- CFB processed chain (Complement factor B, UniProt P00751-PRO_0000027547), 1 copy

All protein subunits: C3, CFB
Disease: Complement component 3 (C3) deficiency [MONDO:0013417]: a rare, autosomal recessive defect of the complement classical pathway. Patients develop recurrent, severe, pyogenic infections because of ineffective opsonization of pathogens. Some patients may also develop autoimmune disorders, such as arthralgia and vasculitic rashes, lupus-like syndrome and membranoproliferative glomerulonephritis.; Atypical hemolytic-uremic syndrome with C3 anomaly [MONDO:0016244 & MONDO:0013043]: an autosomal dominant, atypical form of hemolytic-uremic syndrome (aHUS, a thrombotic microangiopathy) characterized by mechanical hemolytic anemia, thrombocytopenia, and renal dysfunction.; Age-related macular degeneration [EFO:0001365]: age-related macular degeneration usually in older adults which results in a loss of vision in the center of the visual field (the macula lutea) because of damage to the retina. Manifests as ophthalmoscopically visible yellowish accumulations of protein and lipid that lie beneath the retinal pigment epithelium and within an elastin-containing structure known as Bruch membrane. Occurs in dry and wet forms. Most common cause of irreversible vision loss in the developed world.
EC: 3.4.21.47
Reactome: R-HSA-173749
Evidence: biological system reconstruction evidence based on inference from background scientific knowledge used in manual assertion (ECO:0005547)
References: PMID 27782331, PMID 27031863, PMID 26489954

Complex: Alternative pathway C3 convertase complex C3bBb
Complex Portal accession: CPX-5601

A serine-type endopeptidase complex of the alternative pathway of complement activation of the innate immune system. Cleaves Complement C3 precurser (P01024) into anaphylatoxin C3A (P01024-PRO_0000005910) and nascent core-convertase component C3b (CPX-973). Occurs in the fluid-phase and binds host and pathogen cells. C3bBb convertase is unstable. In fluid-phase or when bound to the host cell it is readily inactivated by Factor H (P08603), CR1 (P17927) or DAF (P08174, only on host cells) thus preventing autoimmune activation. Lack of protection, due to familial mutations in the complement genes or the presence of autoantibodies against regulators has been linked to atypical hemolytic uremic syndrome (aHUS) and C3 glomerulopathies (C3G) in kidneys and age-related macular degeneration (AMD) in eyes. Conditions of chronic and acute inflammations, as in rheumatoid arthritis, strokes, and heart attacks, become aggravated by complement activation against the disturbed tissue.

Properties: The alternative pathway is continuously activated at a low level. C3 precursor is first processed by the removal of 4 Arg residues and spontaneous hydrolysis due to the breakdown of the internal thioester bond forms C3(H2O) (disulfide bonded P01024-PRO_0000005909 & P01024-PRO_0000005908). C3(H2O) subsequently binds factor B that is cleaved by Factor D (P00746) into 2 fragments: CFBa and CFBb. CFBb, a serine protease, then combines with complement factor C3(H2O) or C3b to generate the C3 or C5 convertases. Proteolytic cleavage of C3 to C3b is accompanied by large conformational changes that result in the exposure of cryptic binding sites required for convertase assembly and regulation. This includes a significant movement of the thioester-bond-containing domain through which C3b attaches to target surfaces.

Gene Ontology: extracellular space (GO:0005615); positive regulation of opsonization (GO:1903028); complement activation (GO:0006956); positive regulation of immune response (GO:0050778); serine-type endopeptidase activity (GO:0004252); extrinsic component of plasma membrane (GO:0019897)